orotidine-5'-phosphate decarboxylase
Rhea reaction RHEA:11596 (part 1 of 3)

Enzyme classification: EC 4.1.1.23, orotidine-5'-phosphate decarboxylase
Equation: orotidine 5'-phosphate + H(+) = UMP + CO2
Left side:
- orotidine 5'-phosphate [orotidine 5'-phosphate(3−)]: CHEBI:57538; formula C10H10N2O11P, charge -3; SMILES O=C([O-])c1cc(=O)[nH]c(=O)n1[C@@H]1O[C@H](COP(=O)([O-])[O-])[C@@H](O)[C@H]1O
- H(+) [hydron]: CHEBI:15378; formula H, charge 1; SMILES [H+]
Right side:
- UMP [uridine 5'-monophosphate(2−)]: CHEBI:57865; formula C9H11N2O9P, charge -2; SMILES O=c1ccn([C@@H]2O[C@H](COP(=O)([O-])[O-])[C@@H](O)[C@H]2O)c(=O)[nH]1
- CO2 [carbon dioxide]: CHEBI:16526; formula CO2, charge 0; SMILES O=C=O
Reaction SMILES (left to right): O=C1C=C(C(=O)[O-])N([C@@H]2O[C@H](COP(=O)([O-])[O-])[C@@H](O)[C@H]2O)C(=O)N1.[H+]>>O=C1C=CN([C@@H]2O[C@H](COP(=O)([O-])[O-])[C@@H](O)[C@H]2O)C(=O)N1.O=C=O
Status: approved, chemically balanced.
Gene Ontology function: GO:0004590 orotidine-5'-phosphate decarboxylase activity
Cross-references: M-CSA M0050; EcoCyc OROTPDECARB-RXN; MetaCyc OROTPDECARB-RXN; Reactome R-HSA-73564.6; KEGG R00965

Enzymes curated in Swiss-Prot (580 proteins, 578 organisms):
- Caenorhabditis elegans: umps-1, Uridine 5'-monophosphate synthase (G5EDZ2; experimental; PMID:19645718)
- Homo sapiens (Human): UMPS, Uridine 5'-monophosphate synthase (P11172; physiological direction left-to-right; experimental; PMID:18184586, PMID:9042911)
- Acinetobacter baumannii (strain AB0057): pyrF, Orotidine 5'-phosphate decarboxylase (B7I534; by sequence model)
- Acinetobacter baumannii (strain AB307-0294): pyrF, Orotidine 5'-phosphate decarboxylase (B7H3K6; by sequence model)
- Acinetobacter baumannii (strain ACICU): pyrF, Orotidine 5'-phosphate decarboxylase (B2HZE8; by sequence model)
- Acinetobacter baumannii (strain ATCC 17978 / DSM 105126 / CIP 53.77 / LMG 1025 / NCDC KC755 / 5377): pyrF, Orotidine 5'-phosphate decarboxylase (A3M508; by sequence model)
- Acinetobacter baumannii (strain AYE): pyrF, Orotidine 5'-phosphate decarboxylase (B0VD17; by sequence model)
- Acinetobacter baumannii (strain SDF): pyrF, Orotidine 5'-phosphate decarboxylase (B0VN04; by sequence model)
- Acinetobacter baylyi (strain ATCC 33305 / BD413 / ADP1): pyrF, Orotidine 5'-phosphate decarboxylase (Q6F9Z3; by sequence model)
- Actinobacillus pleuropneumoniae serotype 3 (strain JL03): pyrF, Orotidine 5'-phosphate decarboxylase (B0BP16; by sequence model)
- Actinobacillus pleuropneumoniae serotype 5b (strain L20): pyrF, Orotidine 5'-phosphate decarboxylase (A3N0A0; by sequence model)
- Actinobacillus pleuropneumoniae serotype 7 (strain AP76): pyrF, Orotidine 5'-phosphate decarboxylase (B3GXH2; by sequence model)
- Actinobacillus succinogenes (strain ATCC 55618 / DSM 22257 / CCUG 43843 / 130Z): pyrF, Orotidine 5'-phosphate decarboxylase (A6VPK5; by sequence model)
- Aeropyrum pernix (strain ATCC 700893 / DSM 11879 / JCM 9820 / NBRC 100138 / K1): pyrF, Orotidine 5'-phosphate decarboxylase (Q9Y9D9; by sequence model)
- Afipia carboxidovorans (strain ATCC 49405 / DSM 1227 / KCTC 32145 / OM5) (Oligotropha carboxidovorans): pyrF, Orotidine 5'-phosphate decarboxylase (B6JCI7; by sequence model)
- Agrobacterium fabrum (strain C58 / ATCC 33970) (Agrobacterium tumefaciens (strain C58)): pyrF, Orotidine 5'-phosphate decarboxylase (P58638; by sequence model)
- Albidiferax ferrireducens (strain ATCC BAA-621 / DSM 15236 / T118) (Rhodoferax ferrireducens): pyrF, Orotidine 5'-phosphate decarboxylase (Q21RX7; by sequence model)
- Alcanivorax borkumensis (strain ATCC 700651 / DSM 11573 / NCIMB 13689 / SK2): pyrF, Orotidine 5'-phosphate decarboxylase (Q0VNQ9; by sequence model)
- Aliivibrio fischeri (strain ATCC 700601 / ES114) (Vibrio fischeri): pyrF, Orotidine 5'-phosphate decarboxylase (Q5E3Z6; by sequence model)
- Aliivibrio fischeri (strain MJ11) (Vibrio fischeri): pyrF, Orotidine 5'-phosphate decarboxylase (B5FG54; by sequence model)
- Aliivibrio salmonicida (strain LFI1238) (Vibrio salmonicida (strain LFI1238)): pyrF, Orotidine 5'-phosphate decarboxylase (B6EIY4; by sequence model)
- Alkalilimnicola ehrlichii (strain ATCC BAA-1101 / DSM 17681 / MLHE-1): pyrF, Orotidine 5'-phosphate decarboxylase (Q0AA48; by sequence model)
- Anaeromyxobacter dehalogenans (strain 2CP-C): pyrF, Orotidine 5'-phosphate decarboxylase (Q2IGK0; by sequence model)
- Anaeromyxobacter dehalogenans (strain ATCC BAA-258 / DSM 21875 / 2CP-1): pyrF, Orotidine 5'-phosphate decarboxylase (B8J9L8; by sequence model)
- Anaeromyxobacter sp. (strain K): pyrF, Orotidine 5'-phosphate decarboxylase (B4UGH8; by sequence model)
- Anaplasma marginale (strain St. Maries): pyrF, Orotidine 5'-phosphate decarboxylase (Q5PB36; by sequence model)
- Aquifex aeolicus (strain VF5): pyrF, Orotidine 5'-phosphate decarboxylase (O67520; by sequence model)
- Arabidopsis thaliana (Mouse-ear cress): PYRE-F, Uridine 5'-monophosphate synthase (Q42586)
- Archaeoglobus fulgidus (strain ATCC 49558 / DSM 4304 / JCM 9628 / NBRC 100126 / VC-16): pyrF, Orotidine 5'-phosphate decarboxylase (O29333; by sequence model)
- Aromatoleum aromaticum (strain DSM 19018 / LMG 30748 / EbN1) (Azoarcus sp. (strain EbN1)): pyrF, Orotidine 5'-phosphate decarboxylase (Q5P5M2; by sequence model)
- Aspergillus awamori (Black koji mold): pyrG, Orotidine 5'-phosphate decarboxylase (Q5J2D0; by sequence model)
- Aspergillus fumigatus (strain ATCC MYA-4609 / CBS 101355 / FGSC A1100 / Af293) (Neosartorya fumigata): pyrG, Orotidine 5'-phosphate decarboxylase (O13410; by sequence model)
- Aspergillus kawachii (White koji mold) (Aspergillus awamori var. kawachi): pyrG, Orotidine 5'-phosphate decarboxylase (Q96WP7; by sequence model)
- Aspergillus nidulans (strain FGSC A4 / ATCC 38163 / CBS 112.46 / NRRL 194 / M139) (Emericella nidulans): pyrG, Orotidine 5'-phosphate decarboxylase (P10652; by sequence model)
- Aspergillus niger: pyrG, Orotidine 5'-phosphate decarboxylase (P07817; by sequence model)
- Aspergillus oryzae (strain ATCC 42149 / RIB 40) (Yellow koji mold): pyrG, Orotidine 5'-phosphate decarboxylase (O13416; by sequence model)
- Aureobasidium pullulans (Black yeast) (Pullularia pullulans): URA3, Orotidine 5'-phosphate decarboxylase (Q9P8X9; by sequence model)
- Azoarcus olearius: pyrF, Orotidine 5'-phosphate decarboxylase (A1KBR9; by sequence model)
- Bacillus anthracis: pyrF, Orotidine 5'-phosphate decarboxylase (Q81WF5; by sequence model)
- Bacillus anthracis (strain A0248): pyrF, Orotidine 5'-phosphate decarboxylase (C3P653; by sequence model)
- Bacillus anthracis (strain CDC 684 / NRRL 3495): pyrF, Orotidine 5'-phosphate decarboxylase (C3L743; by sequence model)
- Bacillus caldolyticus: pyrF, Orotidine 5'-phosphate decarboxylase (P46535; by sequence model)
- Bacillus cereus (strain 03BB102): pyrF, Orotidine 5'-phosphate decarboxylase (C1EPP7; by sequence model)
- Bacillus cereus (strain AH187): pyrF, Orotidine 5'-phosphate decarboxylase (B7HLL7; by sequence model)
- Bacillus cereus (strain AH820): pyrF, Orotidine 5'-phosphate decarboxylase (B7JJX0; by sequence model)
- Bacillus cereus (strain ATCC 10987 / NRS 248): pyrF, Orotidine 5'-phosphate decarboxylase (Q732I6; by sequence model)
- Bacillus cereus (strain ATCC 14579 / DSM 31 / CCUG 7414 / JCM 2152 / NBRC 15305 / NCIMB 9373 / NCTC 2599 / NRRL B-3711): pyrF, Orotidine 5'-phosphate decarboxylase (Q819S6; by sequence model)
- Bacillus cereus (strain B4264): pyrF, Orotidine 5'-phosphate decarboxylase (B7H6L9; by sequence model)
- Bacillus cereus (strain G9842): pyrF, Orotidine 5'-phosphate decarboxylase (B7IUP3; by sequence model)
- Bacillus cereus (strain Q1): pyrF, Orotidine 5'-phosphate decarboxylase (B9IVW0; by sequence model)
- Bacillus cereus (strain ZK / E33L): pyrF, Orotidine 5'-phosphate decarboxylase (Q636E3; by sequence model)
- Bacillus cytotoxicus (strain DSM 22905 / CIP 110041 / 391-98 / NVH 391-98): pyrF, Orotidine 5'-phosphate decarboxylase (A7GRK8; by sequence model)
- Bacillus licheniformis (strain ATCC 14580 / DSM 13 / JCM 2505 / CCUG 7422 / NBRC 12200 / NCIMB 9375 / NCTC 10341 / NRRL NRS-1264 / Gibson 46): pyrF, Orotidine 5'-phosphate decarboxylase (Q65JU4; by sequence model)
- Bacillus mycoides (strain KBAB4) (Bacillus weihenstephanensis): pyrF, Orotidine 5'-phosphate decarboxylase (A9VTC3; by sequence model)
- Bacillus pumilus (strain SAFR-032): pyrF, Orotidine 5'-phosphate decarboxylase (A8FD20; by sequence model)
- Bacillus subtilis (strain 168): pyrF, Orotidine 5'-phosphate decarboxylase (P25971)
- Bacillus thuringiensis subsp. konkukian (strain 97-27): pyrF, Orotidine 5'-phosphate decarboxylase (Q6HET1; by sequence model)
- Bacteroides fragilis (strain ATCC 25285 / DSM 2151 / CCUG 4856 / JCM 11019 / LMG 10263 / NCTC 9343 / Onslow / VPI 2553 / EN-2): pyrF, Orotidine 5'-phosphate decarboxylase (Q5LH12; by sequence model)
- Bacteroides fragilis (strain YCH46): pyrF, Orotidine 5'-phosphate decarboxylase (Q64XW6; by sequence model)
- Bacteroides thetaiotaomicron (strain ATCC 29148 / DSM 2079 / JCM 5827 / CCUG 10774 / NCTC 10582 / VPI-5482 / E50): pyrF, Orotidine 5'-phosphate decarboxylase (Q8A012; by sequence model)
- Bartonella bacilliformis: pyrF, Orotidine 5'-phosphate decarboxylase (Q44843; by sequence model)
- Baumannia cicadellinicola subsp. Homalodisca coagulata: pyrF, Orotidine 5'-phosphate decarboxylase (Q1LTG7; by sequence model)
- Bordetella avium (strain 197N): pyrF, Orotidine 5'-phosphate decarboxylase (Q2KY06; by sequence model)
- Bordetella bronchiseptica (strain ATCC BAA-588 / NCTC 13252 / RB50) (Alcaligenes bronchisepticus): pyrF, Orotidine 5'-phosphate decarboxylase (Q7WNS8; by sequence model)
- Bordetella parapertussis (strain 12822 / ATCC BAA-587 / NCTC 13253): pyrF, Orotidine 5'-phosphate decarboxylase (Q7W138; by sequence model)
- Bordetella pertussis (strain Tohama I / ATCC BAA-589 / NCTC 13251): pyrF, Orotidine 5'-phosphate decarboxylase (Q7VTM9; by sequence model)
- Bordetella petrii (strain ATCC BAA-461 / DSM 12804 / CCUG 43448 / CIP 107267 / Se-1111R): pyrF, Orotidine 5'-phosphate decarboxylase (A9I6E7; by sequence model)
- Bos taurus (Bovine): UMPS, Uridine 5'-monophosphate synthase (P31754; physiological direction left-to-right; by similarity)
- Bradyrhizobium diazoefficiens (strain JCM 10833 / BCRC 13528 / IAM 13628 / NBRC 14792 / USDA 110): pyrF, Orotidine 5'-phosphate decarboxylase (Q9LCT0; by sequence model)
- Bradyrhizobium sp. (strain BTAi1 / ATCC BAA-1182): pyrF, Orotidine 5'-phosphate decarboxylase (A5E8J8; by sequence model)
- Bradyrhizobium sp. (strain ORS 278): pyrF, Orotidine 5'-phosphate decarboxylase (A4YJQ1; by sequence model)
- Brucella abortus (strain 2308): pyrF, Orotidine 5'-phosphate decarboxylase (Q2YQU9; by sequence model)
- Brucella abortus (strain S19): pyrF, Orotidine 5'-phosphate decarboxylase (B2S9C4; by sequence model)
- Brucella abortus biovar 1 (strain 9-941): pyrF, Orotidine 5'-phosphate decarboxylase (Q57AD4; by sequence model)
- Brucella canis (strain ATCC 23365 / NCTC 10854 / RM-666): pyrF, Orotidine 5'-phosphate decarboxylase (A9M9W1; by sequence model)
- Brucella melitensis biotype 1 (strain ATCC 23456 / CCUG 17765 / NCTC 10094 / 16M): pyrF, Orotidine 5'-phosphate decarboxylase (Q8YE79; by sequence model)
- Brucella melitensis biotype 2 (strain ATCC 23457): pyrF, Orotidine 5'-phosphate decarboxylase (C0RG13; by sequence model)
- Brucella suis (strain ATCC 23445 / NCTC 10510): pyrF, Orotidine 5'-phosphate decarboxylase (B0CJX7; by sequence model)
- Brucella suis biovar 1 (strain 1330): pyrF, Orotidine 5'-phosphate decarboxylase (Q8FXW9; by sequence model)
- Buchnera aphidicola subsp. Acyrthosiphon pisum (strain 5A): pyrF, Orotidine 5'-phosphate decarboxylase (B8D963; by sequence model)
- Buchnera aphidicola subsp. Acyrthosiphon pisum (strain APS) (Acyrthosiphon pisum symbiotic bacterium): pyrF, Orotidine 5'-phosphate decarboxylase (P57358; by sequence model)
- Buchnera aphidicola subsp. Acyrthosiphon pisum (strain Tuc7): pyrF, Orotidine 5'-phosphate decarboxylase (B8D7G7; by sequence model)
- Buchnera aphidicola subsp. Baizongia pistaciae (strain Bp): pyrF, Orotidine 5'-phosphate decarboxylase (Q89AL6; by sequence model)
- Buchnera aphidicola subsp. Schizaphis graminum (strain Sg): pyrF, Orotidine 5'-phosphate decarboxylase (Q8K9Q1; by sequence model)
- Caldanaerobacter subterraneus subsp. tengcongensis (strain DSM 15242 / JCM 11007 / NBRC 100824 / MB4) (Thermoanaerobacter tengcongensis): pyrF, Orotidine 5'-phosphate decarboxylase (P58883)
- Caldicellulosiruptor bescii (strain ATCC BAA-1888 / DSM 6725 / KCTC 15123 / Z-1320) (Anaerocellum thermophilum): pyrF, Orotidine 5'-phosphate decarboxylase (B9MS23; by sequence model)
- Caldicellulosiruptor saccharolyticus (strain ATCC 43494 / DSM 8903 / Tp8T 6331): pyrF, Orotidine 5'-phosphate decarboxylase (A4XKT3; by sequence model)
- Campylobacter concisus (strain 13826): pyrF, Orotidine 5'-phosphate decarboxylase (A8Z6D0; by sequence model)
- Campylobacter curvus (strain 525.92): pyrF, Orotidine 5'-phosphate decarboxylase (A7GWZ8; by sequence model)
- Campylobacter fetus subsp. fetus (strain 82-40): pyrF, Orotidine 5'-phosphate decarboxylase (A0RQJ5; by sequence model)
- Campylobacter hominis (strain ATCC BAA-381 / DSM 21671 / CCUG 45161 / LMG 19568 / NCTC 13146 / CH001A): pyrF, Orotidine 5'-phosphate decarboxylase (A7HZG2; by sequence model)
- Campylobacter jejuni (strain RM1221): pyrF, Orotidine 5'-phosphate decarboxylase (Q5HW86; by sequence model)
- Campylobacter jejuni subsp. doylei (strain ATCC BAA-1458 / RM4099 / 269.97): pyrF, Orotidine 5'-phosphate decarboxylase (A7H4Z6; by sequence model)
- Campylobacter jejuni subsp. jejuni serotype O:2 (strain ATCC 700819 / NCTC 11168): pyrF, Orotidine 5'-phosphate decarboxylase (Q9PIC1; by sequence model)
- Campylobacter jejuni subsp. jejuni serotype O:23/36 (strain 81-176): pyrF, Orotidine 5'-phosphate decarboxylase (A1VYA1; by sequence model)
- Campylobacter jejuni subsp. jejuni serotype O:6 (strain 81116 / NCTC 11828): pyrF, Orotidine 5'-phosphate decarboxylase (A8FKG8; by sequence model)
- Campylobacter lari (strain RM2100 / D67 / ATCC BAA-1060): pyrF, Orotidine 5'-phosphate decarboxylase (B9KFP1; by sequence model)
- Candida albicans (strain SC5314 / ATCC MYA-2876) (Yeast): URA3, Orotidine 5'-phosphate decarboxylase (P13649; by sequence model)
- Candida boidinii (Yeast): URA3, Orotidine 5'-phosphate decarboxylase (Q01378; by sequence model)
- Candida dubliniensis (strain CD36 / ATCC MYA-646 / CBS 7987 / NCPF 3949 / NRRL Y-17841) (Yeast): URA3, Orotidine 5'-phosphate decarboxylase (Q9C150; by sequence model)
- Candida glabrata (strain ATCC 2001 / BCRC 20586 / JCM 3761 / NBRC 0622 / NRRL Y-65 / CBS 138) (Yeast) (Nakaseomyces glabratus): URA3, Orotidine 5'-phosphate decarboxylase (P33283; by sequence model)
- Candida maltosa (Yeast): URA3, Orotidine 5'-phosphate decarboxylase (P32430; by sequence model)
- Candida tropicalis (Yeast): URA3, Orotidine 5'-phosphate decarboxylase (O42771; by sequence model)
- Carboxydothermus hydrogenoformans (strain ATCC BAA-161 / DSM 6008 / Z-2901): pyrF, Orotidine 5'-phosphate decarboxylase (Q3AC06; by sequence model)
- Caulobacter sp. (strain K31): pyrF, Orotidine 5'-phosphate decarboxylase (B0T410; by sequence model)
- Caulobacter vibrioides (strain ATCC 19089 / CIP 103742 / CB 15) (Caulobacter crescentus): pyrF, Orotidine 5'-phosphate decarboxylase (Q9ABW5; by sequence model)
- Caulobacter vibrioides (strain NA1000 / CB15N) (Caulobacter crescentus): pyrF, Orotidine 5'-phosphate decarboxylase (B8GXJ5; by sequence model)
- Cellvibrio japonicus (strain Ueda107) (Pseudomonas fluorescens subsp. cellulosa): pyrF, Orotidine 5'-phosphate decarboxylase (B3PDW7; by sequence model)
- Cereibacter sphaeroides (strain ATCC 17023 / DSM 158 / JCM 6121 / CCUG 31486 / LMG 2827 / NBRC 12203 / NCIMB 8253 / ATH 2.4.1.) (Rhodobacter sphaeroides): pyrF, Orotidine 5'-phosphate decarboxylase (Q3IY00; by sequence model)
- Christiangramia forsetii (strain DSM 17595 / CGMCC 1.15422 / KT0803) (Gramella forsetii): pyrF, Orotidine 5'-phosphate decarboxylase (A0LYL6; by sequence model)
- Chromobacterium violaceum (strain ATCC 12472 / DSM 30191 / JCM 1249 / CCUG 213 / NBRC 12614 / NCIMB 9131 / NCTC 9757 / MK): pyrF, Orotidine 5'-phosphate decarboxylase (Q7NTL2; by sequence model)
- Chromohalobacter israelensis (strain ATCC BAA-138 / DSM 3043 / CIP 106854 / NCIMB 13768 / 1H11) (Chromohalobacter salexigens): pyrF, Orotidine 5'-phosphate decarboxylase (Q1QVK2; by sequence model)
- Citrifermentans bemidjiense (strain ATCC BAA-1014 / DSM 16622 / JCM 12645 / Bem) (Geobacter bemidjiensis): pyrF, Orotidine 5'-phosphate decarboxylase (B5EIT8; by sequence model)
- Clostridium acetobutylicum (strain ATCC 824 / DSM 792 / JCM 1419 / IAM 19013 / LMG 5710 / NBRC 13948 / NRRL B-527 / VKM B-1787 / 2291 / W): pyrF, Orotidine 5'-phosphate decarboxylase (Q97FS5)
- Clostridium botulinum (strain 657 / Type Ba4): pyrF, Orotidine 5'-phosphate decarboxylase (C3KU84; by sequence model)
- Clostridium botulinum (strain ATCC 19397 / Type A): pyrF, Orotidine 5'-phosphate decarboxylase (A7FYI9; by sequence model)
- Clostridium botulinum (strain Hall / ATCC 3502 / NCTC 13319 / Type A): pyrF, Orotidine 5'-phosphate decarboxylase (A5I6W8; by sequence model)
- Clostridium botulinum (strain Kyoto / Type A2): pyrF, Orotidine 5'-phosphate decarboxylase (C1FLB3; by sequence model)
- Clostridium botulinum (strain Langeland / NCTC 10281 / Type F): pyrF, Orotidine 5'-phosphate decarboxylase (A7GIH9; by sequence model)
- Clostridium botulinum (strain Loch Maree / Type A3): pyrF, Orotidine 5'-phosphate decarboxylase (B1L1E4; by sequence model)
- Clostridium botulinum (strain Okra / Type B1): pyrF, Orotidine 5'-phosphate decarboxylase (B1INE4; by sequence model)
- Clostridium kluyveri (strain ATCC 8527 / DSM 555 / NBRC 12016 / NCIMB 10680 / K1): pyrF, Orotidine 5'-phosphate decarboxylase (A5N2L5; by sequence model)
- Clostridium novyi (strain NT): pyrF, Orotidine 5'-phosphate decarboxylase (A0Q2N3; by sequence model)
- Clostridium perfringens (strain 13 / Type A): pyrF, Orotidine 5'-phosphate decarboxylase (Q8XL62)
- Clostridium perfringens (strain ATCC 13124 / DSM 756 / JCM 1290 / NCIMB 6125 / NCTC 8237 / Type A): pyrF, Orotidine 5'-phosphate decarboxylase (Q0TRB0; by sequence model)
- Clostridium perfringens (strain SM101 / Type A): pyrF, Orotidine 5'-phosphate decarboxylase (Q0STN6; by sequence model)
- Clostridium tetani (strain Massachusetts / E88): pyrF, Orotidine 5'-phosphate decarboxylase (Q891J1; by sequence model)
- Coccidioides immitis (strain RS) (Valley fever fungus): URA3, Orotidine 5'-phosphate decarboxylase (Q1E9A1; by sequence model)
- Coccidioides posadasii (strain RMSCC 757 / Silveira) (Valley fever fungus): URA3, Orotidine 5'-phosphate decarboxylase (Q4VWW3; by sequence model)
- Colwellia psychrerythraea (strain 34H / ATCC BAA-681) (Vibrio psychroerythus): pyrF, Orotidine 5'-phosphate decarboxylase (Q482F9; by sequence model)
- Corynebacterium efficiens (strain DSM 44549 / YS-314 / AJ 12310 / JCM 11189 / NBRC 100395): pyrF, Orotidine 5'-phosphate decarboxylase (Q8FT43)
- Corynebacterium glutamicum (strain ATCC 13032 / DSM 20300 / JCM 1318 / BCRC 11384 / CCUG 27702 / LMG 3730 / NBRC 12168 / NCIMB 10025 / NRRL B-2784 / 534): pyrF, Orotidine 5'-phosphate decarboxylase (Q8NQ40; by sequence model)
- Corynebacterium glutamicum (strain R): pyrF, Orotidine 5'-phosphate decarboxylase (A4QEI3; by sequence model)
- Coxiella burnetii (strain CbuG_Q212) (Coxiella burnetii (strain Q212)): pyrF, Orotidine 5'-phosphate decarboxylase (B6J1D4; by sequence model)
- Coxiella burnetii (strain CbuK_Q154) (Coxiella burnetii (strain Q154)): pyrF, Orotidine 5'-phosphate decarboxylase (B6J887; by sequence model)
- Coxiella burnetii (strain Dugway 5J108-111): pyrF, Orotidine 5'-phosphate decarboxylase (A9KCT0; by sequence model)
- Coxiella burnetii (strain RSA 331 / Henzerling II): pyrF, Orotidine 5'-phosphate decarboxylase (A9NC23; by sequence model)
- Coxiella burnetii (strain RSA 493 / Nine Mile phase I): pyrF, Orotidine 5'-phosphate decarboxylase (Q83E06; by sequence model)
- Cupriavidus metallidurans (strain ATCC 43123 / DSM 2839 / NBRC 102507 / CH34) (Ralstonia metallidurans): pyrF, Orotidine 5'-phosphate decarboxylase (Q1LIV4; by sequence model)
- Cupriavidus necator (strain ATCC 17699 / DSM 428 / KCTC 22496 / NCIMB 10442 / H16 / Stanier 337) (Ralstonia eutropha): pyrF, Orotidine 5'-phosphate decarboxylase (Q0K6Y9; by sequence model)
- Cupriavidus taiwanensis (strain DSM 17343 / BCRC 17206 / CCUG 44338 / CIP 107171 / LMG 19424 / R1) (Ralstonia taiwanensis (strain LMG 19424)): pyrF, Orotidine 5'-phosphate decarboxylase (B3R6U7; by sequence model)
- Cutibacterium acnes (strain DSM 16379 / KPA171202) (Propionibacterium acnes): pyrF, Orotidine 5'-phosphate decarboxylase (Q6A911; by sequence model)
- Debaryomyces hansenii (strain ATCC 36239 / CBS 767 / BCRC 21394 / JCM 1990 / NBRC 0083 / IGC 2968) (Yeast) (Torulaspora hansenii): URA3, Orotidine 5'-phosphate decarboxylase (Q6BY69; by sequence model)
- Dechloromonas aromatica (strain RCB): pyrF, Orotidine 5'-phosphate decarboxylase (Q47AF2; by sequence model)
- Dehalococcoides mccartyi (strain ATCC BAA-2100 / JCM 16839 / KCTC 5957 / BAV1): pyrF, Orotidine 5'-phosphate decarboxylase (A5FP84; by sequence model)
- Dehalococcoides mccartyi (strain ATCC BAA-2266 / KCTC 15142 / 195) (Dehalococcoides ethenogenes (strain 195)): pyrF, Orotidine 5'-phosphate decarboxylase (Q3ZAI1; by sequence model)
- Dehalococcoides mccartyi (strain CBDB1): pyrF, Orotidine 5'-phosphate decarboxylase (Q3ZWB0; by sequence model)
- Deinococcus radiodurans (strain ATCC 13939 / DSM 20539 / JCM 16871 / CCUG 27074 / LMG 4051 / NBRC 15346 / NCIMB 9279 / VKM B-1422 / R1): pyrF, Orotidine 5'-phosphate decarboxylase (Q9RSC5)
- Delftia acidovorans (strain DSM 14801 / SPH-1): pyrF, Orotidine 5'-phosphate decarboxylase (A9BS60; by sequence model)
- Desulfosudis oleivorans (strain DSM 6200 / JCM 39069 / Hxd3) (Desulfococcus oleovorans): pyrF, Orotidine 5'-phosphate decarboxylase (A8ZWP0; by sequence model)
- Dichelobacter nodosus (strain VCS1703A): pyrF, Orotidine 5'-phosphate decarboxylase (A5EVH6; by sequence model)
- Dictyoglomus thermophilum (strain ATCC 35947 / DSM 3960 / H-6-12): pyrF, Orotidine 5'-phosphate decarboxylase (B5YFH2; by sequence model)
- Dictyoglomus turgidum (strain DSM 6724 / Z-1310): pyrF, Orotidine 5'-phosphate decarboxylase (B8E2K1; by sequence model)
- Dictyostelium discoideum (Social amoeba): pyr56, Uridine 5'-monophosphate synthase (P09556; physiological direction left-to-right; curator inference; PMID:2835631)
- Diutina rugosa (Yeast) (Candida rugosa): URA3, Orotidine 5'-phosphate decarboxylase (Q9HFN9; by sequence model)
- Drosophila melanogaster (Fruit fly): r-l, Uridine 5'-monophosphate synthase (Q01637)
- Ehrlichia canis (strain Jake): pyrF, Orotidine 5'-phosphate decarboxylase (Q3YSH4; by sequence model)
- Ehrlichia chaffeensis (strain ATCC CRL-10679 / Arkansas): pyrF, Orotidine 5'-phosphate decarboxylase (Q2GG43; by sequence model)
- Enterobacter sp. (strain 638): pyrF, Orotidine 5'-phosphate decarboxylase (A4WAY2; by sequence model)
- Enterococcus faecalis (strain ATCC 700802 / V583): pyrF, Orotidine 5'-phosphate decarboxylase (Q834E3; by sequence model)
- Eremothecium gossypii (strain ATCC 10895 / CBS 109.51 / FGSC 9923 / NRRL Y-1056) (Yeast) (Ashbya gossypii): URA3, Orotidine 5'-phosphate decarboxylase (Q757S1; by sequence model)
- Erythrobacter litoralis (strain HTCC2594): pyrF, Orotidine 5'-phosphate decarboxylase (Q2N9N4; by sequence model)
- Escherichia coli (strain 55989 / EAEC): pyrF, Orotidine 5'-phosphate decarboxylase (B7L4B7; by sequence model)
- Escherichia coli (strain ATCC 8739 / DSM 1576 / NBRC 3972 / NCIMB 8545 / WDCM 00012 / Crooks): pyrF, Orotidine 5'-phosphate decarboxylase (B1ITH3; by sequence model)
- Escherichia coli (strain K12 / DH10B): pyrF, Orotidine 5'-phosphate decarboxylase (B1XBN2; by sequence model)
- Escherichia coli (strain K12 / MC4100 / BW2952): pyrF, Orotidine 5'-phosphate decarboxylase (C4ZTX6; by sequence model)
- Escherichia coli (strain K12): pyrF, Orotidine 5'-phosphate decarboxylase (P08244)
- Escherichia coli (strain SE11): pyrF, Orotidine 5'-phosphate decarboxylase (B6I9Z7; by sequence model)
- Escherichia coli (strain SMS-3-5 / SECEC): pyrF, Orotidine 5'-phosphate decarboxylase (B1LH07; by sequence model)
- Escherichia coli (strain UTI89 / UPEC): pyrF, Orotidine 5'-phosphate decarboxylase (Q1RC84; by sequence model)
- Escherichia coli O127:H6 (strain E2348/69 / EPEC): pyrF, Orotidine 5'-phosphate decarboxylase (B7UR89; by sequence model)
- Escherichia coli O139:H28 (strain E24377A / ETEC): pyrF, Orotidine 5'-phosphate decarboxylase (A7ZLA2; by sequence model)
- Escherichia coli O157:H7: pyrF, Orotidine 5'-phosphate decarboxylase (P58640; by sequence model)
- Escherichia coli O17:K52:H18 (strain UMN026 / ExPEC): pyrF, Orotidine 5'-phosphate decarboxylase (B7N497; by sequence model)
- Escherichia coli O45:K1 (strain S88 / ExPEC): pyrF, Orotidine 5'-phosphate decarboxylase (B7MLV7; by sequence model)
- Escherichia coli O6:H1 (strain CFT073 / ATCC 700928 / UPEC): pyrF, Orotidine 5'-phosphate decarboxylase (Q8FHU2; by sequence model)
- Escherichia coli O6:K15:H31 (strain 536 / UPEC): pyrF, Orotidine 5'-phosphate decarboxylase (Q0TI84; by sequence model)
- Escherichia coli O7:K1 (strain IAI39 / ExPEC): pyrF, Orotidine 5'-phosphate decarboxylase (B7NVQ5; by sequence model)
- Escherichia coli O8 (strain IAI1): pyrF, Orotidine 5'-phosphate decarboxylase (B7LY40; by sequence model)
- Escherichia coli O81 (strain ED1a): pyrF, Orotidine 5'-phosphate decarboxylase (B7MUC3; by sequence model)
- Escherichia coli O9:H4 (strain HS): pyrF, Orotidine 5'-phosphate decarboxylase (A7ZZM0; by sequence model)
- Escherichia fergusonii (strain ATCC 35469 / DSM 13698 / CCUG 18766 / IAM 14443 / JCM 21226 / LMG 7866 / NBRC 102419 / NCTC 12128 / CDC 0568-73): pyrF, Orotidine 5'-phosphate decarboxylase (B7LRZ7; by sequence model)
- Finegoldia magna (strain ATCC 29328 / DSM 20472 / WAL 2508) (Peptostreptococcus magnus): pyrF, Orotidine 5'-phosphate decarboxylase (B0S1A1; by sequence model)
- Flavobacterium johnsoniae (strain ATCC 17061 / DSM 2064 / JCM 8514 / BCRC 14874 / CCUG 350202 / NBRC 14942 / NCIMB 11054 / UW101) (Cytophaga johnsonae): pyrF, Orotidine 5'-phosphate decarboxylase (A5FHG4; by sequence model)
- Frankia casuarinae (strain DSM 45818 / CECT 9043 / HFP020203 / CcI3): pyrF, Orotidine 5'-phosphate decarboxylase (Q2J838; by sequence model)
- Fulvia fulva (Tomato leaf mold) (Passalora fulva): PYR1, Orotidine 5'-phosphate decarboxylase (Q9HFV8; by sequence model)
- Fusobacterium nucleatum subsp. nucleatum (strain ATCC 25586 / DSM 15643 / BCRC 10681 / CIP 101130 / JCM 8532 / KCTC 2640 / LMG 13131 / VPI 4355): pyrF, Orotidine 5'-phosphate decarboxylase (Q8RG83; by sequence model)
- Geobacillus kaustophilus (strain HTA426): pyrF, Orotidine 5'-phosphate decarboxylase (Q5L0U0; by sequence model)
- Geobacillus sp. (strain WCH70): pyrF, Orotidine 5'-phosphate decarboxylase (C5D8Q3; by sequence model)
- Geobacillus thermodenitrificans (strain NG80-2): pyrF, Orotidine 5'-phosphate decarboxylase (A4IM36; by sequence model)
